Proposed model for the role of AB in thrombosis, fibrinolysis, and inflammation via its interaction with fibrinogen and FXII
Interactions of β-Amyloid Peptide with Fibrinogen and Coagulation Factor XII may contribute to Alzheimer’s Disease. Hyung Jin Ahn, et al. Curr Opin Hematol. ;24(5):427-431. PMC5540762, F1

Proposed model for the role of Aβ in thrombosis, fibrinolysis, and inflammation via its interaction with fibrinogen and FXII. FXII activation by Aβ may induce inflammation through bradykinin activation and increase fibrin generation through the intrinsic coagulation pathway. Furthermore, the interaction of Aβ with fibrin(ogen) can decrease fibrinolysis via abnormal fibrin clot formation as well as by inhibiting the plasmin(ogen)-fibrin interaction. Together, these processes may increase the level of fibrin and inflammation in the cerebral blood vessels, which could induce or enhance the cerebrovascular dysfunction observed in AD patients.

Candidate Homo sapiens genes, from OCR of the figure and alias matching: FGG, FGA, FGB
